MNXR185884: reaction in the MetaNetX namespace

Reaction: PigG-L-proline (MNXM1091376) + 2 an oxidized electron-transfer flavoprotein (MNXM53428) = PigG-pyrrole-2-carboxylate (MNXM1100975) + 2 a reduced electron-transfer flavoprotein (MNXM2229)
Not balanced or not checked.
Compounds:
- PigG-L-proline (MNXM1091376; seedM:cpd36266), C19H34N4O9PS*2, charge 1, SMILES [*][NH2+][C@@H](COP(=O)([O-])OCC(C)(C)[C@@H](O)C(=O)NCCC(=O)NCCSC(=O)[C@@H]1CCC[NH2+]1)C([*])=O
- an oxidized electron-transfer flavoprotein (MNXM53428; metacycM:ETF-Oxidized), C13H10N4O2*, charge -1, SMILES [*]CN1C2=CC(C)=C(C)C=C2N=C2C(=O)[N-]C(=O)N=C21
- PigG-pyrrole-2-carboxylate (MNXM1100975; seedM:cpd36123), C19H29N4O9PS*2, charge 0, SMILES [*][NH2+][C@@H](COP(=O)([O-])OCC(C)(C)[C@@H](O)C(=O)NCCC(=O)NCCSC(=O)C1=CC=CN1)C([*])=O
- a reduced electron-transfer flavoprotein (MNXM2229; metacycM:ETF-Reduced), C13H13N4O2*, charge 0, SMILES [*]CN1C2=C(C=C(C)C(C)=C2)NC2=C1NC(=O)NC2=O

The same reaction in each source database:
- ModelSEED rxn44699: H+ + 2 ETF-Oxidized + PigG-L-proline = 2 ETF-Reduced + PigG-pyrrole-2-carboxylate
